# EHLTING_HORMONE_24H_DBM-FEEDING_UP

Organism: Arabidopsis thaliana
Source: PlantGSEA

Upwnregulated by 24hr hormone related genes affected by DBM feeding. (TableS2a PubmedID:18400103)

Genes (50):
- ACS8 (1-amino-cyclopropane-1-carboxylate synthase 8)
- ADC2 (arginine decarboxylase 2)
- AILP1 (aluminum induced protein with YGL and LRDR motifs)
- AOC1 (allene oxide cyclase 1)
- AOC3 (allene oxide cyclase 3)
- AOC4 (allene oxide cyclase 4)
- AOS (allene oxide synthase)
- ARR3 (response regulator 3)
- AT2G18420 (Gibberellin-regulated family protein)
- AT2G25450 (2-oxoglutarate (2OG) and Fe(II)-dependent oxygenase superfamily protein)
- AT2G30810 (Gibberellin-regulated family protein)
- AT2G30840 (2-oxoglutarate (2OG) and Fe(II)-dependent oxygenase superfamily protein)
- AT4G12410 (SAUR-like auxin-responsive protein family)
- AT4G22620 (SAUR-like auxin-responsive protein family)
- AT5G03310 (SAUR-like auxin-responsive protein family)
- AT5G13360 (Auxin-responsive GH3 family protein)
- CKX2 (cytokinin oxidase 2)
- CKX4 (cytokinin oxidase 4)
- CKX6 (cytokinin oxidase/dehydrogenase 6)
- CYP83B1 (cytochrome P450, family 83, subfamily B, polypeptide 1)
- DFL1 (Auxin-responsive GH3 family protein)
- ERD10 (Dehydrin family protein)
- GA2OX6 (gibberellin 2-oxidase 6)
- GH3.17 (Auxin-responsive GH3 family protein)
- GH3.3 (Auxin-responsive GH3 family protein)
- HVA22D (HVA22 homologue D)
- ILL3 (IAA-leucine-resistant (ILR1)-like 3)
- ILL6 (IAA-amino acid hydrolase ILR1-like 6)
- ILR1 (Peptidase M20/M25/M40 family protein)
- JAR1 (Auxin-responsive GH3 family protein)
- KNAT2 (homeobox knotted-like protein)
- LOX2 (lipoxygenase 2)
- LOX3 (lipoxygenase 3)
- LOX4 (PLAT/LH2 domain-containing lipoxygenase family protein)
- LTP3 (lipid transfer protein 3)
- MP (Transcriptional factor B3 family protein / auxin-responsive factor AUX/IAA-like protein)
- NHL25 (NDR1/HIN1-like 25)
- OPCL1 (OPC-8:0 CoA ligase1)
- OPR1 (12-oxophytodienoate reductase 1)
- OPR2 (12-oxophytodienoate reductase 2)
- OPR3 (oxophytodienoate-reductase 3)
- PR1 (pathogenesis-related protein 1)
- PR4 (pathogenesis-related 4)
- PRB1 (basic pathogenesis-related protein 1)
- RD20 (Caleosin-related family protein)
- RR5 (response regulator 5)
- SAL1 (SAL1 phosphatase-like protein)
- SAUR36 (SAUR-like auxin-responsive protein family)
- SUR1 (Tyrosine transaminase family protein)
- TAT3 (tyrosine aminotransferase 3)

Collection: Literature
